Ortholog: 7-chloro-L-tryptophan 6-halogenase
KEGG ortholog K22695
Symbol: ktzR
EC: 1.14.19.60

## Functional classification
- KEGG Orthology (KO) > Not Included in Pathway or Brite > Unclassified: metabolism > Enzymes with EC numbers
- Enzymes > 1. Oxidoreductases > 1.14  Acting on paired donors, with incorporation or reduction of molecular oxygen > 1.14.19  With oxidation of a pair of donors resulting in the reduction of O2 to two molecules of water > 1.14.19.60  7-chloro-L-tryptophan 6-halogenase

## Cross-references
- COG: COG0644

## References
- Heemstra JR Jr and Walsh CT. Tandem action of the O2- and FADH2-dependent halogenases KtzQ and KtzR produce 6,7-dichlorotryptophan for kutzneride assembly. J Am Chem Soc 130:14024-5 (2008) doi:10.1021/ja806467a
